berbamine
organism not stated, Comparative Toxicogenomics Database, MeSH C027870

Interactions in context:
- CYP3A4 protein results in increased metabolism of berbamine (PMID 27902864)
